Target: GPBP1
Organism: Homo sapiens
Identifier: Q86WP2
Protein name: Vasculin

Regulation collected from pathway and interaction resources:
1. Signalling regulators without a cited paper, each activates GPBP1: CDK4, EPHA3, MAPKAPK5, STK17A, TGFBR2 [Wang]; HIPK4 [PhosphoNetworks, Wang]
2. FOXP3 (Forkhead box protein P3) regulates transcription of GPBP1 [HTRIdb; PMID 20554955]
3. Binding partners, no direction known: FNDC11 [HuRI, IntAct; PMID 25416956, 29892012, 31515488, 32296183]; MCRS1 [HuRI, IntAct, SPIKE; PMID 19060904, 32296183]

Intercellular roles and location: intracellular